Organism: Saccharomyces cerevisiae S288C
Source: YeastPathways SGD 22.5

Reactions in order:
1. reaction without a stored equation
2. reaction without a stored equation
3. an acyl-CoA + a 2-lysophosphatidate => a phosphatidate + coenzyme A (EC 2.3.1.51)
   enzyme: lysophosphatidic acid acyltransferase, encoded by LOA1 (YPR139C), ICT1 (YLR099C)
   enzyme: 1-acyl-sn-gylcerol-3-phosphate acyl transferase, encoded by SLC1 (YDL052C)

Genes (6): LOA1, ICT1, SLC1, GPT2, SCT1, AYR1

This is the pathway phosphatidate biosynthesis I (the dihydroxyacetone pathway)

Identifier: PWY3O-6407
Synonyms: phosptidsyn; phosphatidic acid biosynthesis I (the dihydroxyacetone pathway)
Pathway class: Phospholipid Biosynthesis
Part of: superpathway of phosphatidate biosynthesis
Linked pathways: a phosphatidate -> diacylglycerol and triacylglycerol biosynthesis -> CDP-diacylglycerol biosynthesis; glycerone phosphate -> glycolysis I (from glucose 6-phosphate)
References: PMID 9401016, 10617610, 16916618, 24520995, 17726007, 22090344, 10542045

Summary:
Phosphatidic acid (PA) is a central intermediate in the biosynthesis of phospholipids and triacylglycerols. In S. cerevisiae, de novo synthesis of PA occurs primarily through two acylation pathways: the glycerol-3-phosphate (G3P) pathway and the dihydroxyacetone phosphate (DHAP) pathway. In both routes of PA synthesis, G3P and DHAP are converted to lysophosphatidic acid (LPA) and subsequently acylated to PA by 1-acyl-sn-G3P acyltransferases (Slc1p, Ale1p, and Loa1p). G3P/DHAP acyltransferases (Sct1p and Gpt2p) catalyze the first step in both pathways, acylating G3P to LPA or DHAP to 1-acyl-DHAP. Further conversion of 1-acyl-DHAP to LPA occurs via a NADPH-dependent reaction catalyzed by 1-acyl-DHAP reductase (Ayr1p). After its formation from LPA, PA can be cleaved to diacylglycerol by phosphatidate phosphatases (Pah1p, Dpp1p, Lpp1p, and App1p) for the biosynthesis of triacylglycerols. Alternatively, PA can be converted by CDP-DAG synthases (Cds1p and Tam41p) to cytidine diphosphate diacylglycerol (CDP-DAG), the precursor to all major phospholipids in S. cerevisiae.

The universal route of PA biosynthesis is the G3P pathway, which exists in prokaryotes, plants, yeast, and mammalian cells. In contrast, the DHAP pathway is present only in yeast and mammals. Aside from these de novo pathways, PA synthesis may also occur through alternative routes such as phosphorylation of diacylglycerol by DAG kinase (Dgk1p in yeast) and hydrolysis of phosphatidylcholine by phospholipase D (Spo14p in yeast).

References: [PMID 24520995][PMID 17726007][PMID 22090344][PMID 10542045]
